Mg_sensor regulon
Klebsiella pneumoniae subsp. pneumoniae MGH 78578, RegPrecise 3

Biological process: Magnesium homeostasis
Effector: Magnesium ion, (Mg2+)
Regulator family: RF01056
Regulog: Mg_sensor - Enterobacteriales
Regulator type: RNA regulatory element
Size: 1 genes in 1 operons
Method: comparative genomics reconstruction; positions are relative to the first gene's start codon

Regulated operons:
- mgtA. Element: TTACCGGAGATAGTT... at -214 (score 115.9). Genes: mgtA (KPN_04654): Magnesium transporting ATPase, P-type 1 (EC 3.6.3.2).
